IMP biosynthesis via de novo pathway in Brucella canis (strain ATCC 23365 / NCTC 10854 / RM-666)

Class: Purine metabolism

Sub-pathway: 5-amino-1-(5-phospho-D-ribosyl)imidazole from N(2)-formyl-N(1)-(5-phospho-D-ribosyl)glycinamide
Step 1 of 2: Phosphoribosylformylglycinamidine synthase subunit PurL, gene purL (BCAN_A0852), UniProt A9MAL4, EC 6.3.5.3
  N(2)-formyl-N(1)-(5-phospho-beta-D-ribosyl)glycinamide + L-glutamine + ATP + H2O = 2-formamido-N(1)-(5-O-phospho-beta-D-ribosyl)acetamidine + L-glutamate + ADP + phosphate + H(+) [RHEA:17129]
  Location: Cytoplasm
  Function: Part of the phosphoribosylformylglycinamidine synthase complex involved in the purines biosynthetic pathway. Catalyzes the ATP-dependent conversion of formylglycinamide ribonucleotide (FGAR) and glutamine to yield formylglycinamidine ribonucleotide (FGAM) and glutamate. The FGAM synthase complex is composed of three subunits. PurQ produces an ammonia molecule by converting glutamine to glutamate. PurL transfers the ammonia molecule to FGAR to form FGAM in an ATP-dependent manner. PurS interacts with PurQ and PurL and is thought to assist in the transfer of the ammonia molecule from PurQ to PurL.
  Evidence for the pathway: by sequence model
Step 2 of 2: Phosphoribosylformylglycinamidine cyclo-ligase, gene purM (BCAN_A0723), UniProt A9MA84, EC 6.3.3.1
  2-formamido-N(1)-(5-O-phospho-beta-D-ribosyl)acetamidine + ATP = 5-amino-1-(5-phospho-beta-D-ribosyl)imidazole + ADP + phosphate + H(+) [RHEA:23032]
  Location: Cytoplasm
  Evidence for the pathway: by sequence model

Sub-pathway: 5-amino-1-(5-phospho-D-ribosyl)imidazole-4-carboxamide from 5-amino-1-(5-phospho-D-ribosyl)imidazole-4-carboxylate
Step 1 of 2: Phosphoribosylaminoimidazole-succinocarboxamide synthase, gene purC (BCAN_A0857), UniProt A9MAL9, EC 6.3.2.6
  5-amino-1-(5-phospho-D-ribosyl)imidazole-4-carboxylate + L-aspartate + ATP = (2S)-2-[5-amino-1-(5-phospho-beta-D-ribosyl)imidazole-4-carboxamido]succinate + ADP + phosphate + 2 H(+) [RHEA:22628]
  Evidence for the pathway: by sequence model

Sub-pathway: 5-formamido-1-(5-phospho-D-ribosyl)imidazole-4-carboxamide from 5-amino-1-(5-phospho-D-ribosyl)imidazole-4-carboxamide (10-formyl THF route)
Step 1 of 1: Bifunctional purine biosynthesis protein PurH, gene purH (BCAN_A1854), UniProt A9M854, EC 2.1.2.3, 3.5.4.10
  (6R)-10-formyltetrahydrofolate + 5-amino-1-(5-phospho-beta-D-ribosyl)imidazole-4-carboxamide = 5-formamido-1-(5-phospho-D-ribosyl)imidazole-4-carboxamide + (6S)-5,6,7,8-tetrahydrofolate [RHEA:22192]
  IMP + H2O = 5-formamido-1-(5-phospho-D-ribosyl)imidazole-4-carboxamide [RHEA:18445]
  Evidence for the pathway: by sequence model

Sub-pathway: IMP from 5-formamido-1-(5-phospho-D-ribosyl)imidazole-4-carboxamide
Step 1 of 1: Bifunctional purine biosynthesis protein PurH, gene purH (BCAN_A1854), UniProt A9M854, EC 2.1.2.3, 3.5.4.10
  (6R)-10-formyltetrahydrofolate + 5-amino-1-(5-phospho-beta-D-ribosyl)imidazole-4-carboxamide = 5-formamido-1-(5-phospho-D-ribosyl)imidazole-4-carboxamide + (6S)-5,6,7,8-tetrahydrofolate [RHEA:22192]
  IMP + H2O = 5-formamido-1-(5-phospho-D-ribosyl)imidazole-4-carboxamide [RHEA:18445]
  Evidence for the pathway: by sequence model
